NDP-glucose (cpd14484) in ModelSEED biochemistry

formula C11H19O15P2R, charge -2, mass 454.0; SMILES *[C@@H]1O[C@H](COP(=O)([O-])OP(=O)([O-])O[C@H]2O[C@H](CO)[C@@H](O)[C@H](O)[C@H]2O)[C@@H](O)[C@H]1O

Synonyms: NDP-D-glucose; NDP-alpha-D-glucose; a ribonucleoside 5'-diphosphate-alpha-D-glucose; an NDP-alpha-D-glucose

KEGG C15541; ChEBI 138068, 76533

Consumed in:
- D-Fructose + NDP-glucose <=> Sucrose + NDP (rxn07221, EC 2.4.1.13)
- NDP-glucose <=> NDP (rxn07224, EC 2.4.1.242)
- 3-Phosphoglycerate + NDP-glucose <=> NDP + 2-O-(alpha-D-Glucopyranosyl)-3-phospho-D-glycerate (rxn16506, EC 2.4.1.266)
- D-Glucose + NDP-glucose <=> NDP + TRHL (rxn40301)
- D-glucose-6-phosphate + NDP-glucose <=> NDP + Trehalose 6-phosphate (rxn53639)